Fatty acid biosynthesis in Rickettsia bellii (strain RML369-C)

Class: Lipid metabolism

Member: Acyl carrier protein, gene acpP (RBE_0115), UniProt Q1RKB8
  Location: Cytoplasm
  Function: Carrier of the growing fatty acid chain in fatty acid biosynthesis.
  Evidence for the pathway: by sequence model
Member: 3-oxoacyl-[acyl-carrier-protein] reductase FabG, gene fabG (RBE_0116), UniProt Q1RKB7, EC 1.1.1.100
  a (3R)-hydroxyacyl-[ACP] + NADP(+) = a 3-oxoacyl-[ACP] + NADPH + H(+) [RHEA:17397]
Member: Beta-ketoacyl-[acyl-carrier-protein] synthase III, gene fabH (RBE_0128), UniProt Q1RKA5, EC 2.3.1.180
  malonyl-[ACP] + acetyl-CoA + H(+) = 3-oxobutanoyl-[ACP] + CO2 + CoA [RHEA:12080]
  Location: Cytoplasm
  Evidence for the pathway: by sequence model
Member: Enoyl-[acyl-carrier-protein] reductase [NADH] FabI, gene fabI (RBE_1255), UniProt Q1RH28, EC 1.3.1.9
  a 2,3-saturated acyl-[ACP] + NAD(+) = a (2E)-enoyl-[ACP] + NADH + H(+) [RHEA:10240]
  Function: Catalyzes the reduction of a carbon-carbon double bond in an enoyl moiety that is covalently linked to an acyl carrier protein (ACP). Involved in the elongation cycle of fatty acid which are used in the lipid metabolism (By similarity).
